starch biosynthesis

Organisms with evidence: Chlamydomonas reinhardtii, Arabidopsis thaliana, Oryza sativa, Pisum sativum, Solanum tuberosum, Triticum aestivum
Source: PlantCyc 17.0

Steps:
1. β-D-fructofuranose 6-phosphate <=> α-D-glucose 6-phosphate (EC 5.3.1.9; PGLUCISOM-RXN)
   enzyme: glucose-6-phosphate isomerase [Spinacia oleracea], encoded by GPIS; evidence: PMID 9651529. Note: Higher plants have two isoforms of glucose-6-phosphate isomerase, a cytosolic enzyme and a chloroplast enzyme. Both have been purified from spinach. The protein sequences were used to clone the corresponding cDNAs.
   enzyme: phosphoglucose isomerase [Arabidopsis thaliana], encoded by PGI1 (AT4G24620); evidence: PMID 10806248. Note: An Arabidopsis mutant (pgi1-1) with a missense mutation of the PGI1 gene has a reduced plastidic phosphoglucose isomerase (PGI) activity representing only 6.5% of that of the wild-type. The mutant is deficient in starch synthesis.
   enzyme: phosphoglucose isomerase [Musa acuminata], gene not recorded; evidence: PMID 11758906. Note: A protein with phosphoglucose isomerase activity was partially purified from the pulp of peeled banana Musa acuminata fruits. In fact, the purification procedure revealed two pools with the same activity. Those pools were named Pool Sephacryl 1 (PGI1) and Pool Sephacryl 2 (PGI2), and represent protein fraction of higher and lower ionic strength, respectively. PGI1 has an pI value of 5.15. The activities of both pools are relatively similar (in the 700-900 μmol glucose 6-phosphate.h^-1 range) but differ in terms of heat-resistance, with PGI1 being most heat-resistant (70% of original activity remains after 10 min at 56°C).
   enzyme: phosphoglucose isomerase [Musa acuminata], gene not recorded; evidence: PMID 11758906. Note: A protein with phosphoglucose isomerase activity was partially purified from the pulp of peeled banana Musa acuminata fruits. In fact, the purification procedure revealed two pools with the same activity. Those pools were named Pool Sephacryl 1 (PGI1) and Pool Sephacryl 2 (PGI2), and represent protein fraction of higher and lower ionic strength, respectively. PGI2 has an pI value of 6.41. The activities of both pools are relatively similar (in the 700-900 μmol glucose 6-phosphate.h^-1 range) but differ in terms of heat-resistance, with PGI2 being least heat-resistant (30% of original activity remains after 10 min at 56°C).
   enzyme: phosphohexose isomerase [Triticum aestivum], gene not recorded; inhibited by Hg2+, D-gluconate 6-phosphate (competitive), Ni2+, Zn2+, D-ribose 5-phosphate (competitive), D-ribulose 5-phosphate (competitive), Sr2+, Cd2+; evidence: PMID 2341161. Note: An amyloplastic protein with phosphohexose isomerase activity was partially purified from the immature endosperm of wheat (Triticum aestivum) grains collected 26 days after anthesis. The enzyme was purified 133-fold, and its kinetic characteristics were determined. Although the enzyme showed a pH optimum around 8.6, it retained a relatively high activity upto pH 10.0. The enzyme displayed typical hyperbolical kinetics with both β-D-glucose 6-phosphate and β-D-fructofuranose 6-phosphate. pH affected the Km (F6P): whereas the Km (F6P) remained the same at pH 7.0 and 8.6, its value was much higher (390 μM) at pH 9.5. The purified enzyme was stable at 4 C for more than a month and did not lost any activity when incubated at 40 C for 15 min, but lost 50% activity at 55 C. The F6P/G6P ratio was determined as approximately 3:1, suggesting that this enzyme is involved in starch biosynthesis. A number of inhibitors were tested, out of which only D-gluconate 6-phosphate (Ki 180 μM), D-ribose 5-phosphate (Ki 140 μM) and D-ribulose 5-phosphate (Ki 130 μM) were physiologically significant. A number of pentose phosphate pathway intermediates did show inhibitory activity towards the enzyme, which was however not deemed physiologically significant.
2. D-glucopyranose 6-phosphate <=> α-D-glucopyranose 1-phosphate (EC 5.4.2.2; PHOSPHOGLUCMUT-RXN)
   enzyme: α-phosphoglucomutase [Solanum tuberosum], gene not recorded; located in plastid; evidence: PMID 10929100. Note: Both cytosolic and plastidic isoforms of phosphoglucomutase are detected in the potato tuber. The cytosolic isoform accounts for about 55% of the total phosphoglucomutase activity, and the plastidic isoform accounts for the remaining 45%. Antisense blocking of the plastidic isoform caused significant reduction of tuber starch accumulation. It indicates that the plastidic phosphoglucomutase is important for amyloplast starch biosynthesis and that glucose-6-phosphate is its major precursor.
   enzyme: phosphoglucomutase [Arabidopsis thaliana], encoded by PGM (AT5G51820)
3. H+ + α-D-glucopyranose 1-phosphate + ATP => ADP-α-D-glucose + pyrophosphate (EC 2.7.7.27; GLUC1PADENYLTRANS-RXN)
   enzyme: ADP-glucose pyrophosphorylase [Chlamydomonas reinhardtii], encoded by STA6 (Cre03.g188250); evidence: PMID 17932292, 11208806. Note: STA6 encodes the small subunit of the ADP-glucose pyrophosphorylase (AGP) in Chlamydomonas reinhardtii. sta6 mutants have a starchless phenotype and have no discernible AGP activity.
   enzyme: ADP-glucose pyrophosphorylase [Chlamydomonas reinhardtii], encoded by STA6 (Cre03.g188250) + GIO2-1211
   enzyme: glucose-1-phosphate adenylyltransferase [Arabidopsis thaliana], encoded by ApL4 (AT2G21590), ApL2 (AT1G27680), ApL3 (AT4G39210)
   enzyme: ADP-glucose pyrophosphorylase [Solanum tuberosum], encoded by G-1302; activated by 3-phospho-D-glycerate (allosteric); inhibited by phosphate (allosteric); located in plastid; evidence: PMID 12215515. Note: Regulation of starch synthesis in potato includes transcriptional regulation of AGPase, allosteric regulation of AGPase by 3-PGA and Pi, and post-translational regulation of AGPase. Post-translational regulation of AGPase involves oxidation and dimerization of the AGPase small subunit. In growing tubers, the small subunit is present as a mixture of monomer (active form) and dimer. The small subunit becomes completely dimerized when the tuber is detached and sucrose supply is blocked.
   enzyme: ADP-glucose pyrophosphorylase [Arabidopsis thaliana], gene not recorded; located in chloroplast; evidence: PMID 8292792, 9841881, 10431387. Note: ADP-glucose pyrophosphorylase is a key enzyme in starch synthesis in plants. It consists of a large and a small subunit. The large subunit is thought to be responsible for regulatory function and that the small subunit for catalytic function. In Arabidopsis, there are three genes coding for the large subunit and one gene coding for the small subunit[PMID 8292792, 9841881, 10431387].
4. ADP-α-D-glucose + a (1→4)-α-D-glucan <=> ADP + a (1→4)-α-D-glucan (EC 2.4.1.21; GLYCOGENSYN-RXN)
   enzyme: soluble starch synthase III [Arabidopsis thaliana], encoded by SSIII (AT1G11720); located in chloroplast, chloroplast stroma; evidence: PMID 23393426. Note: SSIII (SS3) is a soluble starch synthase that is required for normal amylopectin formation in conjunction with SSII [PMID 18811962, 21624979, 19666739]. SSIII appears to have a preference for glucan chains that have more than 25 glucosyl units.
   enzyme: soluble starch synthase IV [Arabidopsis thaliana], encoded by SSIV (AT4G18240); located in chloroplast, chloroplast stroma; evidence: PMID 23393426. Note: SSIV (SS4) is a soluble starch synthase that is required for normal amylopectin formation [PMID 19666739, 17217470]. SSIV appears to play a role in starch granule initiation.
   enzyme: starch synthase [Solanum tuberosum], encoded by G-1322; located in plastid; evidence: PMID 8768372. Note: Starch synthase III is mainly present in the soluble fraction of starch synthases. It accounts for 80% total soluble starch synthase activity in tuber. Soluble starch synthase is responsible for amylopectin synthesis. Antisense blocking of SSIII strongly reduced soluble starch synthase activity. However, the reduction in SSIII activity did not affect starch content or amylose to amylopectin ratio. It did change starch granule shape.
   enzyme: starch synthase [Arabidopsis thaliana], encoded by AT5G24300; evidence: PMID 23393426. Note: SSI (SS1) is a soluble starch synthase involved in the formation of amylopectin. It preferentially acts on glucan chains that have 9-10 glucans. Analyses of the phenotype of ss1 mutants suggest that this enzyme plays an important role in transient starch biosynthesis in the leaves [PMID 16045475].
   enzyme: starch synthase [Solanum tuberosum], gene not recorded (protein granule-bound starch synthase I); located in plastid; evidence: PMID 11523773. Note: GBSSI is exclusively located in the starch granules and cannot be detected in soluble extracts. GBSSI is responsible for amylose biosynthesis. In potato, GBSSI is encoded by a single copy gene.
   enzyme: starch synthase [Solanum tuberosum], gene not recorded (protein starch synthase I); located in plastid; evidence: PMID 10420646. Note: This isoform represents a minor activity in potato tuber. Antisense SSI plants which have reduced amount and activity of this isoform do not show any detectable changes in starch structure or content.
   enzyme: starch synthase [Solanum tuberosum], gene not recorded (protein starch synthase II); located in plastid; evidence: PMID 7670507. Note: GBSSII is mainly granule-bounded. A GBSSII antibody detected a small amount of GBSSII in the soluble starch synthase fraction. This isoform accounts for 15% of the total starch synthase activity of tuber.
   enzyme: starch synthase [Arabidopsis thaliana], encoded by SSII (AT3G01180); located in chloroplast stroma, chloroplast; evidence: PMID 23393426. Note: SSII (SS2) is a soluble starch synthase that is required for normal amylopectin formation in conjunction with SSIII [PMID 18811962, 21624979]. SSII appears to have a preference for glucan chains with 13-22 glucosyl units.
5. a (1→4)-α-D-glucan => a (1,6)-α-D-glucosyl-(1,4)-α-glucan (EC 2.4.1.18; RXN-14371)
   enzyme: 1,4-alpha-glucan branching enzyme [Arabidopsis thaliana], encoded by AT5G03650. Note: BE2 (branching enzyme 2)
6. n (1,6)-α-D-glucosyl-(1,4)-α-glucan + n H2O => n maltooligosaccharide + n (1,6)-α-D-glucosyl-(1,4)-α-glucan (EC 3.2.1.68; RXN-14380)
   enzyme: isoamylase [Arabidopsis thaliana], encoded by AT2G39930 + AT1G03310; evidence: PMID 16953433. Note: The isoamylase enzyme involved in starch biosynthesis in the chloroplasts of leaves is a large heteromultimeric complex composed of catalytically active ISA1 subunits as well as the ISA2 subunit which is assumed to lack catalytic activity based on findings from potato [PMID 15743447, 15849301, 12509527]. The stoichiometry of this complex has not been determined in Arabidopsis thaliana col but in rice, the heteromeric isoamylase is a hexamer composed of five ISA1 subunits and one ISA2 subunit. This enzymatic complex is believed to play a role in partially debranching preamylopectin to allow the formation of the normal crystalline starch structure.Both isa1 and isa2 mutants have reduced starch levels and altered polysaccharide compositions consistent with a decrease in debranching activity [PMID 15743447, 15849301].
   enzyme: isoamylase [Arabidopsis thaliana], encoded by AT2G39930. Note: ISA1 is an isoamylase in the model plant Arabidopsis thaliana col. ISA1 and ISA2 appear to play a role in starch biosynthesis whereas ISA3 seems to participate in starch degradation [PMID 15743447, 16495218]. isa1 mutants have an altered amylopectin structure and an increased level of an abnormal soluble polysaccharide called phytoglycogen [PMID 15849301, 15743447].
7. n (1,6)-α-D-glucosyl-(1,4)-α-glucan => n amylopectin (RXN-14374)
   no enzyme is linked to this step in the database
8. ADP-α-D-glucose + n (1→4)-α-D-glucan => ADP + n α-amylose (EC 2.4.1.242; RXN-14378)
   enzyme: granule-bound starch synthase I [Arabidopsis thaliana], encoded by AT1G32900. Note: GSSBI is a granule-bound starch synthase I involved in amylose biosynthesis [PMID 12777053, 21624979].
   enzyme: granule-bound starch synthase I [Chlamydomonas reinhardtii], encoded by Cre02.g116650. Note: GSSBI (granule-bound starch synthase I) is involved in amylose and B-type starch crystal production in Chlamydomonas reinhardtii [PMID 12153578, 1592815]. It also plays a required role in the structural formation of amylopectin based on analyses of sta2 mutant phenotypes [PMID 1592815, 7929203].
   follows step 4
9. n α-amylose => n amylopectin (EC 2.4.1.18; RXN-14372)
   no enzyme is linked to this step in the database
10. n amylopectin + α-amylose => n starch (RXN-14373)
   no enzyme is linked to this step in the database
   follows step 8, 7

Genes (19): GPIS, PGI1, PGM, STA6, GIO2-1211, ApL4, G-1302, ApL2, ApL3, SSIII, SSIV, G-1322, AT5G24300, SSII, AT5G03650, AT2G39930, AT1G03310, AT1G32900, Cre02.g116650

Identifier: PWY-622
Pathway class: Glycogen and Starch Biosynthesis
Part of: superpathway of sucrose and starch metabolism I (non-photosynthetic tissue)
Linked pathways: β-D-fructofuranose 6-phosphate -> Calvin-Benson-Bassham cycle; β-D-glucose 6-phosphate -> sucrose degradation III (sucrose invertase); α-D-glucopyranose 1-phosphate -> sucrose degradation III (sucrose invertase); 3-phospho-D-glycerate -> Calvin-Benson-Bassham cycle
Expected taxonomic range: Rhodophyta; Cyanobacteriota; Viridiplantae
References: PMID 10929100, 12175798, 15695453

Summary:
General Background Glycogen and starch, megadalton-sized glucose polymers, are the major reservoir of readily available energy and carbon compounds in most living organisms, ranging from archaea, eubacteria and yeasts, up to higher eukaryotes including plants and animals. Only parasites seem to lack enzymes for the metabolism of these compounds [PMID 12175798]. The linkages between the glucose units in glycogen are comprised of approximately 90% α-1,4 linkages, with the remainder being α-1,6 branch glucosyl linkages. The average chain length is about 12 to 14 glucose units. T he structure of starch in higher plants differs from that of glycogen in animals and bacteria in that amylopectin, a major component of starch, has a highly organized structure designated as tandem-cluster structure, in which the structural unit clusters are tandem-linked to form amylopectin molecules. The tandem-cluster structure of amylopectin is considered to be synthesized by concerted reactions catalyzed by three classes of enzymes, i.e. starch synthase, starch branching enzyme and starch debranching enzyme, each of which is composed of multiple isozymes having different contribution to the cluster structure. In contrast, it is generally accepted that glycogen can be synthesized by a single form of glycogen synthase and glycogen branching enzyme in animals and bacteria. Glycogen and starch synthases are classified in two large and distinct famillies: the mammalian and yeast enzymes utilize UDP-α-D-glucose as the glucosyl group donor (see glycogen biosynthesis), while bacterial and plant enzymes prefer ADP-α-D-glucose (see glycogen biosynthesis I (from ADP-D-Glucose) and starch biosynthesis). It has been reported that cyanobacteria synthesize glycogen while red algae produce floridean-starch with structure that is intermediate between starch and glycogen, and that green algae accumulate amylopectin-like polysaccharides. However, some cyanobacteria have distinct α-polyglucans (which were designated as semi-amylopectin), making them a transition point between glycogen and starch biosynthesis [PMID 15695453]. About This Pathway Starch is an α-glucan. Its counter part in animals is glycogen. There are two types of starch: amylose and amylopectin. Amylose contains up to several thousand α-glucosyl units linked almost exclusively in α(1->4) linkage with very few branches of α(1->6) linkage. Amylose accounts for 30% of starch. Amylopectin, on the other hand is a much more branched molecule and contains up to several million glucosyl residues. Amylopectin accounts for 70% of starch. Starch is synthesized in plastids, including chloroplasts in photosynthetic tissues and amyloplasts in non-photosynthetic tissues such as seeds, roots, and tubers. Starch synthesized in chloroplasts of photosynthetic tissues is degraded to hexoses during the dark period. The derived hexoses are exported to the cytosol and used in sucrose synthesis. But the majority of hexoses derived from starch degradation are converted to triose phosphate which is then transported to the cytosol for sucrose synthesis. Sucrose can be readily transported to non-photosynthetic tissues to support plant growth or for starch synthesis in amyloplasts. The starch biosynthesis pathway depicted here includes both chloroplast and amyloplast pathways. The starting point for chloroplast pathway is fructose-6-phosphate, a product of photosynthetic carbon fixation. The starting point for amyloplast pathway is glucose-1-phosphate, a product of sucrose degradation. Studies from potato, pea, and maize indicate that glucose-6-phosphate, in addition to glucose-1-phosphate, can be imported into the amyloplast and can serve as the starting point for starch biosynthesis [PMID 10929100].
